Reaction: malonyl-CoA + (E)-4-coumaroyl-CoA + 5 H(+) = p-Coumaroyl-diketide-CoA + CO2 + CoA
Mass and charge balanced.

The same reaction in each source database:
- KEGG: p-Coumaroyl-CoA + Malonyl-CoA <=> p-Coumaroyl-diketide-CoA + CoA + CO2
- MetaCyc: H+ + (E)-4-coumaroyl-CoA + malonyl-CoA => 4-coumaroylacetyl-CoA + coenzyme A + CO2
- ModelSEED: H+ + Malonyl-CoA + 4-Coumaroyl-CoA = CoA + CO2 + p-Coumaroyl-diketide-CoA

Names: p-coumaroyl-CoA:malonyl-CoA C-coumaroyltransferase (decarboxylating); R08805; phenylpropanoylacetyl-CoA synthase
EC numbers: 2.3.1.-; 2.3.1.218 (phenylpropanoylacetyl-CoA synthase)
Source identifiers: KEGG R08805, MetaCyc RXN-11220, ModelSEED rxn14243
MetaNetX MNXR196196
